Curated chemical-gene interactions, Comparative Toxicogenomics Database
Organism: Mus musculus

The compound results in decreased expression of mRNA:
- Mttp (PMID 25914138)

Interactions in context:
- ABCC1 results in decreased susceptibility to the compound (PMID 8968083)
- the compound promotes the reaction [CETP protein results in decreased expression of MTTP mRNA] (PMID 25914138)

Effects on cell and tissue processes:
- Razoxane inhibits the reaction [the compound results in increased apoptotic process], in Bone Marrow Cells (PMID 21430063)
- the compound results in increased apoptotic process, in Bone Marrow Cells (PMID 21430063)
- Razoxane inhibits the reaction [the compound results in increased membrane lipid catabolic process], in Bone Marrow Cells (PMID 21430063)
- the compound results in increased membrane lipid catabolic process, in Bone Marrow Cells (PMID 21430063)
- Razoxane inhibits the reaction [the compound results in increased response to oxidative stress], in Bone Marrow Cells (PMID 21430063)
- the compound results in increased response to oxidative stress, in Bone Marrow Cells (PMID 21430063)

Compound: Teniposide (MeSH D013713)
